Relations of Homo sapiens TGFBR3 in Comparative Toxicogenomics Database, through Pathway Commons
Pathway Commons computed the links between genes from records about chemicals. Many just mean that two genes share a chemical or a treatment in the cited papers.

TGFBR3 has its expression controlled by TGFB1 [PMID 30165855]; TNF.
TGFBR3 has its state changed by OGA.
TGFBR3 is affected by (-)-epigallocatechin 3-gallate [PMID 22079256]; 17beta-estradiol [PMID 21632981, 30165855, 35192832]; 2,3,7,8-tetrachlorodibenzodioxine [PMID 14728982, 20106945, 22298810, 31887333, 33956508, 34747641]; 2-palmitoylglycerol [PMID 37199045]; 5-fluorouracil [PMID 16557594]; Arsenic Trioxide [PMID 26705709]; Lactic Acid [PMID 30851411]; N(alpha)-methyl-L-tryptophan [PMID 31054353]; S-(1,2-dichlorovinyl)-L-cysteine [PMID 33725128]; Selenium [PMID 19244175]; T-2 toxin [PMID 34581912]; Vincristine [PMID 23649840]; aflatoxin B1 [PMID 27153756]; aristolochic acid A [PMID 33212167]; azathioprine [PMID 22623647]; benzene [PMID 16188089, 20036648]; benzo[a]pyrene [PMID 20106945, 22228805, 22316170, 27901495]; benzo[a]pyrene diol epoxide I [PMID 19150397, 20018196, 20382639]; bisphenol A [PMID 30903817, 31601247, 32145629]; bisphenol F [PMID 31601247]; butan-1-ol [PMID 29432896]; cannabinoid [PMID 31250491]; copper(II) sulfate [PMID 19549813]; cyclosporin A [PMID 20106945, 21632981, 25562108]; cytarabine [PMID 21198554].
TGFBR3 is affected by dexamethasone [PMID 22733784, 25047013]; diazepam [PMID 19114084]; dicrotophos [PMID 28302478]; doxorubicin [PMID 29803840]; endosulfan [PMID 29391264, 30090376]; enzyme inhibitor [PMID 23301498]; ethanol [PMID 29432896]; fulvestrant [PMID 31601247]; genistein [PMID 22228119]; hydroquinone [PMID 31256213]; leflunomide [PMID 28988120]; methylmercury chloride [PMID 28001369]; niclosamide [PMID 36318118]; ouabain [PMID 28795476]; ozone [PMID 23033980]; perfluorooctanoic acid [PMID 26879310]; potassium chromate [PMID 22079256]; styrene [PMID 16705669]; styrene oxide [PMID 16705669]; sunitinib [PMID 31533062]; temozolomide [PMID 31758290]; thapsigargin [PMID 29453283]; trichostatin A [PMID 24935251]; triclosan [PMID 30510588]; tunicamycin [PMID 29453283].
TGFBR3 is affected by valproic acid [PMID 23179753, 24896083, 24935251, 25979313].